Organism: Homo sapiens
Modification: phosphorylation

Substrates and sites (the sources may list a subunit or partner of the modifying enzyme):
LMNB1: Ser396 [HPRD, PhosphoSite, phosphoELM]; Ser406 [PhosphoSite, phosphoELM]
LRP1: Thr4460 [PhosphoSite, SIGNOR; PMID 15272003]; Ser4517 [PhosphoSite, SIGNOR, phosphoELM; PMID 15272003]; Ser4520 [HPRD, PhosphoSite, SIGNOR, phosphoELM; PMID 15272003]; Ser4523 [HPRD, PhosphoSite, SIGNOR; PMID 15272003]
LRRK1: Ser1064 [SIGNOR; PMID 36040231]; Ser1074 [SIGNOR; PMID 36040231]; Thr1075 [SIGNOR; PMID 36040231]
MAPKAP1: Ser128 [PhosphoSite]
MAPT: Ser258 [PhosphoSite]; Ser293 [PhosphoSite]; Ser305 [PhosphoSite]; Ser324 [PhosphoSite, SIGNOR; PMID 10090741]; Ser352 [PhosphoSite]; Ser593 [HPRD, PhosphoSite, phosphoELM]; Ser628 [HPRD, PhosphoSite]; Ser640 [HPRD, PhosphoSite, phosphoELM]; Ser659 [HPRD, PhosphoSite]; Ser687 [HPRD, PhosphoSite, phosphoELM]
MARCKS: Ser27 [HPRD, KEA, PhosphoSite, phosphoELM; PMID 17287340, 17322306, 17924679, 18452278, 18491316, 18578522, 18669648, 18767875, 19413330, 19651622, 19664995, 20068231, 17081983, 8034575]; Ser46 [HPRD, KEA, PhosphoSite, SIGNOR, phosphoELM; PMID 18510355, 18669648, 19413330, 19651622, 19664994, 20068231, 8034575, 17081983]; Ser81 [HPRD, KEA, PhosphoSite, SIGNOR, phosphoELM; PMID 18452278, 18669648, 19413330, 19651622, 19664994, 20068231, 8034575]; Ser101 [HPRD, KEA, PhosphoSite, SIGNOR, phosphoELM; PMID 17322306, 18452278, 18510355, 18578522, 18669648, 18707149, 18767875, 19413330, 19651622, 19664994, 19664995, 20068231, 17081983, 8034575]; Ser118 [HPRD, KEA, PhosphoSite, SIGNOR, phosphoELM; PMID 18452278, 18669648, 18707149, 19413330, 19664995, 20068231, 20166139, 8034575]; Ser159 [HPRD, KEA, PhosphoNetworks, PhosphoSite, Reactome, SIGNOR, phosphoELM; PMID 11930178, 18767875, 20068231, 8557118, 11162562, 16116087, 1650359, 17081983, 17570479, 91317794, 1560845, 8422248]; Ser163 [BEL-Large-Corpus, HPRD, KEA, PhosphoSite, Reactome, SIGNOR, phosphoELM; PMID 11930178, 17287340, 18669648, 20068231, 8557118, 16116087, 1650359, 17081983, 91317794, 15212693, 1560845, 8422248]; Ser167 [HPRD, KEA, PhosphoSite, Reactome, phosphoELM; PMID 17287340, 17924679, 18212344, 18669648, 18767875, 19413330, 19651622, 20068231, 2473066, 17081983, 91317794]; Ser170 [HPRD, KEA, PhosphoNetworks, PhosphoSite, Reactome, SIGNOR, phosphoELM; PMID 17287340, 17322306, 18212344, 18578522, 18669648, 18707149, 18767875, 19413330, 19651622, 19664995, 20058876, 20068231, 20166139, 11930178, 17081983, 8557118, 91317794, 1560845, 8422248]
MARK2: Thr508 [KEA; PMID 15324659]; Thr562 [KEA; PMID 15324659]; Thr563 [KEA; PMID 15324659]; Thr596 [HPRD, KEA, PhosphoSite, phosphoELM; PMID 15324659]
MBD4: Ser165 [PhosphoSite, SIGNOR; PMID 23195996]; Ser262 [PhosphoSite, SIGNOR; PMID 23195996]
MBP: Ser8 [KEA; PMID 2413024]; Ser13 [KEA; PMID 2413024]; Ser57 [KEA; PMID 2413024]; Ser116 [KEA; PMID 2413024]; Ser122 [KEA; PMID 2413024]; Ser133 [KEA; PMID 2413024]; Ser141 [HPRD, KEA, PhosphoSite, SIGNOR; PMID 2413024]; Ser142 [KEA; PMID 2413024]; Ser146 [HPRD, KEA, PhosphoSite, SIGNOR; PMID 2413024]; Ser148 [KEA; PMID 2413024]; Ser151 [KEA; PMID 2413024]; Ser152 [KEA; PMID 2413024]; Ser153 [HPRD; PMID 2413024]; Ser159 [KEA; PMID 2413024]; Ser162 [KEA; PMID 2413024]; Ser167 [KEA; PMID 2413024]; Ser177 [KEA; PMID 2413024]; Ser178 [KEA; PMID 2413024]; Ser188 [KEA; PMID 2413024]; Ser190 [HPRD, KEA, SIGNOR; PMID 2413024]; Ser249 [HPRD, KEA, PhosphoSite, SIGNOR; PMID 2413024]; Ser266 [HPRD, KEA, PhosphoSite, SIGNOR; PMID 2413024]; Ser285 [HPRD, KEA, PhosphoSite, SIGNOR; PMID 2413024]; Ser295 [HPRD, KEA, PhosphoSite, SIGNOR; PMID 2413024]
MEP1B: Ser687 [HPRD, PhosphoSite, SIGNOR, phosphoELM; PMID 12941954]
MET: Ser985 [KEA, PhosphoSite, SIGNOR; PMID 15075332, 17570479, 8294430, 94124523]; Ser1003 [HPRD, PhosphoSite, phosphoELM]
MMP2: Ser160 [PhosphoSite]; Thr250 [PhosphoSite]; Ser365 [PhosphoSite]; Thr377 [PhosphoSite]; Thr378 [PhosphoSite]
MYH9: Ser1915 [KEA; PMID 17570479, 9545325]; Ser1916 [BEL-Large-Corpus, KEA, PhosphoNetworks, PhosphoSite, phosphoELM; PMID 1899200, 91113708, 9545325, 15212693]
MYL9: Ser2 [KEA, PhosphoSite, SIGNOR; PMID 17570479, 22136066]; Ser3 [PhosphoSite, SIGNOR; PMID 22136066]; Thr10 [KEA, PhosphoSite, SIGNOR; PMID 17570479, 22136066]; Ser20 [PhosphoSite]
MYLK: Ser815 [KEA; PMID 7711037]
MYOD1: Thr115 [HPRD, KEA, PhosphoSite, SIGNOR, phosphoELM; PMID 11025438, 1335366, 17570479]
NCF1: Ser303 [KEA, PhosphoNetworks, PhosphoSite, Reactome, SIGNOR, phosphoELM; PMID 11145703, 12056906, 7520867, 8089108, 8626435, 94375440]; Ser304 [KEA, PhosphoNetworks, PhosphoSite, Reactome, SIGNOR, phosphoELM; PMID 11145703, 12056906, 12734380, 17570479, 7520867, 8089108, 8626435, 94375440]; Ser315 [KEA, PhosphoNetworks, PhosphoSite, SIGNOR, phosphoELM; PMID 11145703, 12056906, 8626435, 96198102]; Ser320 [KEA, PhosphoNetworks, PhosphoSite, Reactome, SIGNOR, phosphoELM; PMID 12056906, 7520867, 8089108, 8626435, 94375440]; Ser328 [KEA, PhosphoNetworks, PhosphoSite, Reactome, SIGNOR, phosphoELM; PMID 12056906, 12734380, 17570479, 7520867, 8089108, 8626435, 94375440]; Ser348 [PhosphoSite, Reactome, phosphoELM; PMID 8626435]; Ser359 [KEA, PhosphoSite, SIGNOR, phosphoELM; PMID 12056906, 8626435, 9857051]; Ser370 [KEA, PhosphoSite, SIGNOR, phosphoELM; PMID 12056906, 8626435, 9857051]; Ser379 [KEA, PhosphoNetworks, PhosphoSite, SIGNOR, phosphoELM; PMID 12056906, 94375440]
NCF4: Thr154 [BEL-Large-Corpus, HPRD, KEA, PhosphoNetworks, PhosphoSite, SIGNOR, phosphoELM; PMID 15035643, 17570479, 9804763, 15212693, 34264265]; Ser315 [KEA, PhosphoSite, phosphoELM; PMID 9804763]
NCOR1: Ser70 [PhosphoSite]
NF1: Ser2808 [PhosphoSite]
NFATC1: Ser232 [HPRD, KEA, PhosphoSite, phosphoELM; PMID 9072970]; Ser233 [HPRD; PMID 9072970]; Ser245 [HPRD, KEA; PMID 9072970]; Ser256 [HPRD, KEA, PhosphoSite, phosphoELM; PMID 9072970]; Ser269 [HPRD, KEA; PMID 9072970]; Ser281 [HPRD, KEA, PhosphoSite, phosphoELM; PMID 12351631]; Ser282 [HPRD; PMID 12351631]; Ser294 [HPRD, KEA, SIGNOR; PMID 12351631]
NFE2L2: Ser40 [HPRD, KEA, PhosphoSite, SIGNOR, phosphoELM; PMID 12947090, 17570479, 12198130]
NHERF1: Ser77 [PhosphoSite]; Ser162 [KEA, PhosphoSite, phosphoELM; PMID 12881487]; Ser339 [PhosphoNetworks, PhosphoSite]; Ser340 [PhosphoNetworks, PhosphoSite]
NKX3-1: Ser48 [PhosphoSite, SIGNOR; PMID 11980664]
NLGN4X: Thr707 [PhosphoSite]
NMNAT1: Ser136 [PhosphoSite]
NOS1: Ser852 [HPRD, KEA; PMID 10400690, 10874031, 12630910, 1375933]; Ser886 [HPRD, PhosphoSite, phosphoELM]
NOS3: Thr495 [PhosphoSite, REACH, SIGNOR, Sparser, phosphoELM; PMID 21797845, 24379783, 24612481, 25020117, 25814956, 27191895, 28833096]
NOX5: Ser490 [PhosphoSite]; Thr494 [PhosphoSite]; Ser498 [PhosphoSite]; Ser536 [PhosphoSite, SIGNOR; PMID 24505490]; Thr540 [PhosphoSite, SIGNOR; PMID 24505490]; Ser544 [PhosphoSite, SIGNOR; PMID 24505490]
NOXA1: Ser172 [PhosphoSite, SIGNOR, phosphoELM; PMID 20110267]
NOXO1: Ser154 [PhosphoSite]; Thr341 [PhosphoSite]; Thr346 [PhosphoSite, SIGNOR; PMID 23957209]
NPHS1: Thr1120 [PhosphoSite, SIGNOR; PMID 21321125]; Thr1125 [PhosphoSite, SIGNOR; PMID 21321125]
NPM1: Ser227 [HPRD, KEA, PhosphoSite, phosphoELM; PMID 17570479]
NR1H4: Ser135 [PhosphoSite]; Ser145 [PhosphoSite, SIGNOR; PMID 18755856]; Ser154 [PhosphoSite]; Ser164 [PhosphoSite, SIGNOR; PMID 18755856]
NR1I2: Thr408 [PhosphoSite]
NR1I3: Thr38 [PhosphoSite]
NR2F6: Ser83 [PhosphoSite]
NRGN: Ser36 [HPRD, KEA, PhosphoSite, SIGNOR, phosphoELM; PMID 8080473]
OCLN: Ser340 [HPRD, KEA, PhosphoSite, SIGNOR, phosphoELM; PMID 11502742, 17570479]
OPRD1: Ser344 [HPRD, KEA, SIGNOR, phosphoELM; PMID 11085981, 17570479]
PA2G4: Ser360 [HPRD, PhosphoSite]; Ser363 [HPRD, KEA, PhosphoSite, SIGNOR; PMID 11325528, 20068231]; Thr366 [HPRD, KEA, PhosphoSite, SIGNOR; PMID 11325528]
PACSIN2: Ser313 [PhosphoSite, REACH; PMID 31801866]
PAM: Ser822 [HPRD, KEA; PMID 18669648, 8530412]; Ser827 [KEA; PMID 8530412]; Ser843 [HPRD, KEA; PMID 18669648, 8530412]; Ser848 [KEA; PMID 8530412]; Ser861 [HPRD, KEA; PMID 18669648, 8530412]; Ser866 [KEA; PMID 8530412]; Ser929 [HPRD, KEA; PMID 17570479, 8530412]; Ser930 [HPRD, KEA, PhosphoSite, phosphoELM; PMID 18669648, 8530412]; Ser935 [HPRD, KEA, phosphoELM; PMID 8530412]
PDE3A: Ser292 [PhosphoSite]; Ser293 [PhosphoSite]; Ser312 [HPRD, PhosphoSite, SIGNOR, phosphoELM; PMID 19261611]; Ser428 [HPRD, PhosphoSite, SIGNOR, phosphoELM; PMID 19261611]; Ser438 [PhosphoSite, SIGNOR; PMID 19261611]; Ser465 [PhosphoSite, SIGNOR; PMID 19261611]; Ser492 [HPRD, PhosphoSite, SIGNOR; PMID 19261611]
PDHA1: Tyr301 [KEA; PMID 8702975, 9855018]
PEA15: Ser104 [HPRD, KEA, PhosphoSite, SIGNOR, phosphoELM; PMID 17287340, 19651622, 20068231, 9721757, 15917297]
PEBP1: Ser153 [HPRD, KEA, PhosphoNetworks, PhosphoSite, phosphoELM; PMID 12551925, 14654844, 20068231, 20166139]
PFKFB2: Thr475 [HPRD, KEA, PhosphoSite, SIGNOR, phosphoELM; PMID 1322130, 18669648]
PFKFB3: Ser461 [HPRD, PhosphoSite, phosphoELM]
PGR: Ser400 [PhosphoSite]
PHB2: Ser39 [PhosphoSite, REACH, SIGNOR, Sparser; PMID 28555617]
PIM1: Ser65 [PhosphoSite]
PIP5K1B: Ser413 [SIGNOR; PMID 23909401]
PITPNA: Ser165 [KEA, PhosphoSite, phosphoELM; PMID 15322105]
PITPNB: Ser165 [KEA; PMID 11953429]; Ser262 [KEA; PMID 11953429]
PITPNC1: Ser274 [PhosphoSite, SIGNOR; PMID 21728994]; Ser299 [PhosphoSite, SIGNOR; PMID 21728994]
PKD1: Ser249 [KEA; PMID 10867018]
PLAU: Ser158 [KEA, PhosphoSite, phosphoELM; PMID 9765311]; Ser323 [KEA, PhosphoSite, phosphoELM; PMID 9765311]
PLCB1: Ser887 [HPRD, KEA, PhosphoSite, REACH, SIGNOR, phosphoELM; PMID 11278470, 17570479, 9349568, 21338571]
PLCB3: Ser1105 [HPRD, KEA, PhosphoSite, SIGNOR, phosphoELM; PMID 10893237, 11278298, 15302935, 9660757]
PLCG1: Ser1248 [KEA, PhosphoSite, SIGNOR, phosphoELM; PMID 1370476, 8885868]; Ser1249 [HPRD, KEA, PhosphoSite, phosphoELM; PMID 1370476, 8885868]
PLD1: Ser2 [HPRD, KEA, NCI-PID, PhosphoSite, SIGNOR; PMID 10441128, 12429840, 9989263]; Thr147 [HPRD, KEA, NCI-PID, PhosphoSite, REACH, SIGNOR; PMID 10441128, 17570479, 12429840, 22609963, 9989263]; Ser561 [HPRD, KEA, NCI-PID, PhosphoSite, SIGNOR; PMID 10441128, 17570479, 12429840, 9989263]
PLD2: Ser243 [KEA, PhosphoSite, SIGNOR, phosphoELM; PMID 15979581]; Thr252 [KEA, PhosphoSite, SIGNOR, phosphoELM; PMID 15979581]
PLEK: Ser113 [BEL-Large-Corpus, HPRD, KEA, PhosphoNetworks, PhosphoSite, SIGNOR, phosphoELM; PMID 17570479, 7559487, 8615792, 96007467, 15212693]; Thr114 [HPRD, KEA, PhosphoNetworks, PhosphoSite, phosphoELM; PMID 17570479]; Ser117 [BEL-Large-Corpus, HPRD, KEA, PhosphoNetworks, PhosphoSite, SIGNOR, phosphoELM; PMID 17570479, 7559487, 8615792, 96007467, 15212693]
PPARA: Ser179 [PhosphoSite]; Ser230 [PhosphoSite]
PPP1CA: Ser325 [KEA; PMID 9399575]
PPP1R14A: Thr38 [BEL-Large-Corpus, HPRD, KEA, PhosphoNetworks, PhosphoSite, SIGNOR, phosphoELM; PMID 15003508, 11287002, 12030846, 12563012, 12604330, 15184667, 15665049, 15212693, 32471307]
PPP1R14B: Thr57 [HPRD, PhosphoSite, phosphoELM]
PPP1R14D: Thr58 [KEA, PhosphoNetworks, PhosphoSite, phosphoELM; PMID 12974676]
PPP1R16B: Ser331 [PhosphoSite, SIGNOR; PMID 27939168]
PPP1R1A: Ser67 [KEA, PhosphoSite, REACH, phosphoELM; PMID 14966518, 21447388, 22143928, 22777184, 26617522, 28077320]; Thr75 [KEA, PhosphoSite, REACH, phosphoELM; PMID 17046826, 21447388, 22143928, 22777184]
PPP2R5A: Ser41 [HPRD, PhosphoSite, SIGNOR, phosphoELM; PMID 24225947]
PRKAA1: Ser496 [PhosphoSite, SIGNOR; PMID 27784766]
[this protein]: Thr638 [Reactome, SIGNOR; PMID 15277524]; Ser657 [HPRD, KEA, PhosphoSite, Reactome, SIGNOR, phosphoELM; PMID 10339425, 12162751, 8856079, 15277524]
PRKCE: Ser234 [PhosphoSite]; Ser316 [HPRD, PhosphoSite, phosphoELM]; Ser368 [HPRD, PhosphoSite]
PRKD1: Ser249 [HPRD, KEA, PhosphoSite, phosphoELM; PMID 10867018]; Ser412 [PhosphoSite]; Ser738 [BEL-Large-Corpus, HPRD, KEA, PhosphoNetworks, PhosphoSite, SIGNOR, phosphoELM; PMID 10867018, 11741879, 11948398, 15024053, 15383279, 17570479, 10197446, 15212693]; Ser742 [BEL-Large-Corpus, HPRD, KEA, PhosphoNetworks, PhosphoSite, SIGNOR, phosphoELM; PMID 10867018, 11741879, 11948398, 15024053, 15383279, 17570479, 10197446, 15212693]
PRKD2: Ser706 [HPRD, KEA, PhosphoSite, SIGNOR, phosphoELM; PMID 12058027]; Ser710 [HPRD, KEA, PhosphoSite, SIGNOR, phosphoELM; PMID 12058027]; Ser876 [HPRD, PhosphoSite, phosphoELM]
PRKD3: Ser731 [HPRD, KEA, PhosphoSite, phosphoELM; PMID 16198087]
PRKG1: Thr57 [HPRD, KEA; PMID 12609995]; Thr58 [KEA; PMID 12609995]; Thr59 [KEA, PhosphoSite, SIGNOR, phosphoELM; PMID 12609995]
PSEN1: Ser346 [HPRD, KEA, PhosphoSite, SIGNOR, phosphoELM; PMID 14576165]
PTGER4: Ser259 [phosphoELM]; Ser354 [phosphoELM]; Ser430 [phosphoELM]; Thr433 [phosphoELM]; Ser460 [phosphoELM]; Ser484 [phosphoELM]
PTGIR: Ser328 [HPRD, KEA, PhosphoNetworks, PhosphoSite, SIGNOR, phosphoELM; PMID 9722557]
PTPN1: Ser378 [HPRD, KEA, PhosphoNetworks, PhosphoSite, phosphoELM; PMID 17570479, 8491187, 93259136, 9600099]
PTPN11: Ser580 [KEA; PMID 11781100]; Ser595 [KEA; PMID 11781100]
PTPN12: Ser39 [BEL-Large-Corpus, HPRD, KEA, PhosphoNetworks, PhosphoSite, SIGNOR, phosphoELM; PMID 7520867, 7909431, 94349924, 15212693]; Ser435 [BEL-Large-Corpus, HPRD, KEA, PhosphoSite, SIGNOR, phosphoELM; PMID 18669648, 18767875, 19651622, 20068231, 7520867, 7909431, 94349924, 15212693]
PTPN22: Ser751 [PhosphoSite, REACH, Sparser; PMID 32184287, 33717184]
PTPN6: Ser591 [HPRD, KEA, PhosphoSite, SIGNOR, phosphoELM; PMID 15269224]; Ser593 [KEA, PhosphoNetworks; PMID 15269224]
PTPRA: Ser180 [KEA; PMID 19144319, 7537734]; Ser204 [KEA; PMID 19144319, 7537734]
PTPRC: Ser1009 [HPRD, PhosphoSite, phosphoELM]
RAB11A: Ser177 [SIGNOR; PMID 22188018]
RAB37: Thr172 [PhosphoSite, REACH, RLIMS-P, SIGNOR, Sparser; PMID 29312551]
RAF1: Ser43 [HPRD, KEA, PhosphoSite, SIGNOR, phosphoELM; PMID 15664191, 7935389]; Ser233 [SIGNOR; PMID 12551925]; Ser497 [PhosphoSite, SIGNOR; PMID 12551925, 8288587]; Ser499 [HPRD, KEA, PhosphoSite, SIGNOR, phosphoELM; PMID 8321321, 15664191, 93309588, 12551925]; Ser619 [PhosphoSite, SIGNOR; PMID 12551925]
RALB: Ser198 [PhosphoSite, SIGNOR; PMID 20940393]
RALBP1: Ser118 [PhosphoSite, Sparser; PMID 21411502]; Thr297 [HPRD, KEA, PhosphoSite, SIGNOR; PMID 16087181]; Ser353 [PhosphoSite]; Ser509 [PhosphoSite]
RASSF1: Ser197 [PhosphoSite]; Ser203 [PhosphoSite]
RELA: Ser536 [PhosphoSite]
RET: Thr675 [PhosphoSite]
RGS19: Ser24 [HPRD, KEA, PhosphoSite, phosphoELM; PMID 10760275, 10993892]; Thr201 [HPRD, KEA, PhosphoSite, phosphoELM; PMID 10993892, 17570479]
RGS7: Ser434 [HPRD, KEA, PhosphoSite, phosphoELM; PMID 12077120]
RHO: Ser334 [HPRD, KEA, SIGNOR, phosphoELM; PMID 11498053, 11910029, 8617805, 9099669, 12809555]; Thr336 [HPRD, KEA, SIGNOR; PMID 9099669]; Ser338 [KEA, SIGNOR; PMID 12809555, 11910029, 9099669]; Ser343 [SIGNOR; PMID 11910029, 9099669]
RIGI: Ser8 [PhosphoSite]; Thr170 [PhosphoSite]
ROBO3: Ser1330 [PhosphoSite]
RORA: Ser35 [PhosphoSite, SIGNOR, Sparser; PMID 20122401, 33758546]; Ser100 [PhosphoSite]
RPL10: Ser137 [HPRD, KEA; PMID 12138090, 9016777]; Ser168 [HPRD, KEA, SIGNOR; PMID 12138090, 9016777]
RPS6KA1: Ser363 [KEA; PMID 9430688]
RPS6KB2: Ser473 [KEA, PhosphoNetworks, PhosphoSite, SIGNOR, phosphoELM; PMID 12529391]
RRAD: Ser214 [HPRD, KEA, PhosphoSite, SIGNOR, phosphoELM; PMID 9677319]; Ser257 [HPRD, KEA, PhosphoSite, SIGNOR; PMID 7876254, 9677319]; Ser273 [HPRD, PhosphoSite, SIGNOR; PMID 9677319]; Ser290 [HPRD, KEA, PhosphoSite, SIGNOR; PMID 9677319]; Ser299 [HPRD, KEA, PhosphoSite, SIGNOR; PMID 9677319]
RSC1A1: Ser366 [PhosphoSite]
RUFY1: Tyr400 [KEA; PMID 1656468]
SATB1: Ser185 [PhosphoSite]
SCN5A: Ser1503 [PhosphoSite]
SCN9A: Ile848 [PhosphoSite]
SDC2: Ser187 [HPRD, KEA, PhosphoSite, SIGNOR, phosphoELM; PMID 19901323, 9244383]; Ser188 [HPRD, KEA, PhosphoSite, SIGNOR, phosphoELM; PMID 19901323, 9244383]
SDC4: Ser179 [HPRD, KEA, PhosphoSite, SIGNOR, phosphoELM; PMID 11916978, 12377772, 9556568]
SH2B1: Ser161 [PhosphoSite]; Ser165 [PhosphoSite]
SH3BP2: Ser225 [KEA, phosphoELM; PMID 12501243]; Ser282 [PhosphoSite, phosphoELM]
SHC1: Ser29 [HPRD, KEA; PMID 12052829, 17924679, 18669648, 19651622]; Ser139 [HPRD, KEA, PhosphoSite, SIGNOR, phosphoELM; PMID 12052829, 17924679, 18669648, 19651622]
SHOC2: Thr71 [PhosphoSite, SIGNOR; PMID 29383184]; Ser297 [PhosphoSite, SIGNOR; PMID 29383184]
SLC18A2: Ser15 [PhosphoSite]; Ser18 [PhosphoSite]
SLC6A2: Thr258 [PhosphoSite]; Ser259 [PhosphoSite]
SLC6A3: Ser7 [PhosphoSite]; Ser12 [PhosphoSite]
SLC6A4: Ser149 [PhosphoSite]; Ser277 [PhosphoSite]; Thr603 [PhosphoSite]
SLC6A9: Thr19 [KEA, SIGNOR; PMID 7595479, 21864610]; Thr92 [HPRD]; Ser239 [KEA, SIGNOR; PMID 7595479, 21864610]; Thr276 [KEA, SIGNOR; PMID 7595479, 21864610]; Ser312 [HPRD]; Thr349 [HPRD]; Thr590 [KEA, SIGNOR; PMID 7595479, 21864610]; Ser625 [KEA, SIGNOR; PMID 7595479, 21864610]; Thr663 [HPRD]; Ser698 [HPRD, PhosphoSite, SIGNOR; PMID 21864610, 7595479]
SNAP23: Ser23 [HPRD, KEA, PhosphoNetworks, PhosphoSite, SIGNOR, phosphoELM; PMID 12930825, 20068231, 17570479]; Thr24 [HPRD, KEA, PhosphoSite, SIGNOR, phosphoELM; PMID 12930825, 19651622]; Ser108 [HPRD, KEA; PMID 12930825, 18578522, 20166139]; Ser161 [HPRD, KEA, PhosphoSite, SIGNOR, phosphoELM; PMID 12930825, 18578522, 20166139]
SNAP25: Thr138 [HPRD, KEA, PhosphoSite, SIGNOR; PMID 12459461]; Ser187 [HPRD, KEA, PhosphoSite, SIGNOR; PMID 12459461, 15277518, 18171919]
SPAG1: Ser317 [HPRD, KEA; PMID 11517287]; Ser326 [SIGNOR; PMID 11517287]
SPN: Ser351 [HPRD, KEA, PhosphoNetworks, PhosphoSite, phosphoELM; PMID 2530225]
SPP1: Ser148 [KEA; PMID 8663267]; Ser162 [KEA; PMID 8663267]
SRC: Ser12 [HPRD, KEA, PhosphoSite, SIGNOR, phosphoELM; PMID 2996780, 2136766]
SRF: Thr159 [KEA, PhosphoNetworks, PhosphoSite, REACH, SIGNOR, Sparser, phosphoELM; PMID 12809504, 19778940]; Ser162 [PhosphoNetworks, PhosphoSite, REACH, SIGNOR, Sparser; PMID 16537394, 19778940, 21777672]
STARD3NL: Ser21 [KEA; PMID 12393907]; Ser193 [KEA; PMID 12393907]; Ser227 [KEA; PMID 12393907]
STXBP1: Ser306 [HPRD, KEA, SIGNOR; PMID 12519779, 8631738]; Ser313 [HPRD, KEA; PMID 12519779, 12950453, 8631738]
SUN1: Ser55 [PhosphoSite]
TACSTD2: Ser303 [KEA, PhosphoNetworks, PhosphoSite, phosphoELM; PMID 7635574]; Ser322 [PhosphoSite]
TAGLN: Ser181 [HPRD, PhosphoSite, phosphoELM]
TAGLN2: Ser11 [PhosphoSite]; Thr180 [PhosphoSite]; Ser185 [PhosphoSite]
TBXA2R: Ser145 [PhosphoSite, SIGNOR; PMID 16956790]; Ser324 [PhosphoSite]; Ser329 [PhosphoSite]; Ser331 [NCI-PID, PhosphoSite; PMID 11516166, 14530262, 17466390, 9560198, 9915793]; Thr337 [NCI-PID, PhosphoSite; PMID 11015313, 11516166, 14530262, 15100160, 16956790, 17466390, 7961988, 9054415, 9560198, 9915793]; Thr399 [PhosphoSite]
TFRC: Ser24 [BEL-Large-Corpus, HPRD, KEA, PhosphoNetworks, PhosphoSite, phosphoELM; PMID 17570479, 3013873, 3119581, 86250833, 15212693]
TGFBR1: Thr200 [PhosphoSite]
THOC5: Ser5 [HPRD, KEA, PhosphoSite, SIGNOR, phosphoELM; PMID 15221008]; Ser6 [HPRD, KEA, PhosphoSite, SIGNOR, phosphoELM; PMID 15221008, 20068231]
TNNI3: Ser23 [HPRD, KEA, PhosphoSite, REACH, SIGNOR; PMID 11121119, 11904166, 14596793, 15134451, 8543035, 9346285, 21927813]; Ser24 [HPRD, KEA, PhosphoSite, SIGNOR; PMID 11121119, 11904166, 14596793, 15134451, 8543035, 9346285]; Ser39 [SIGNOR; PMID 11121119]; Ser42 [HPRD, KEA, PhosphoSite, SIGNOR; PMID 15134451, 2584239, 15769444]; Ser44 [HPRD, KEA, PhosphoSite, SIGNOR; PMID 12551921, 15134451, 2584239, 15769444]; Ser77 [HPRD, KEA, SIGNOR; PMID 2584239]; Thr143 [HPRD, KEA, PhosphoSite; PMID 2584239]; Ser166 [SIGNOR; PMID 11121119]; Ser199 [PhosphoSite]
TNNT2: Ser189 [PhosphoSite]; Thr200 [KEA; PMID 2584239]; Thr203 [KEA; PMID 2584239]; Thr204 [HPRD; PMID 2584239]; Thr210 [KEA; PMID 2584239]; Thr213 [HPRD, PhosphoSite]; Thr281 [KEA; PMID 2584239]; Thr284 [KEA; PMID 2584239]; Thr291 [KEA; PMID 2584239]; Thr294 [HPRD, PhosphoSite]
TOP1: Ser21 [HPRD, PhosphoSite, SIGNOR; PMID 18408216]
TOP2A: Ser29 [HPRD, KEA, PhosphoSite, phosphoELM; PMID 12569090, 18691976, 19007248, 19691289, 7499337, 17081983, 17570479, 96081879]
TP53: Ser371 [HPRD, KEA, PhosphoSite, SIGNOR, phosphoELM; PMID 9315650, 9571186]; Ser376 [PhosphoSite, phosphoELM]; Thr377 [PhosphoSite]; Ser378 [HPRD, KEA, PhosphoSite, phosphoELM; PMID 1454855, 9315650]
TP73: Ser388 [PhosphoSite, SIGNOR; PMID 19158275]
TRPC3: Ser712 [HPRD, KEA, phosphoELM; PMID 9853757, 15533987, 16331690]; Ser785 [HPRD, PhosphoSite, phosphoELM]
TRPM2: Ser39 [PhosphoSite, REACH; PMID 24337049]
TRPM4: Ser1145 [PhosphoSite, SIGNOR; PMID 15590641]; Ser1152 [PhosphoSite, SIGNOR; PMID 15590641]
TRPV1: Ser502 [HPRD, PhosphoSite]; Ser801 [HPRD, PhosphoSite]
TRPV4: Ser162 [SIGNOR; PMID 19661060]; Thr175 [SIGNOR; PMID 19661060]; Ser189 [SIGNOR; PMID 19661060]
TRPV5: Ser299 [PhosphoSite, SIGNOR; PMID 17006539]; Ser654 [PhosphoSite, SIGNOR; PMID 17006539]
TRPV6: Thr742 [PhosphoSite]
TTN: Ser11878 [PhosphoSite, REACH; PMID 33295687]; Ser12022 [PhosphoSite, REACH; PMID 33295687]; Ser13519 [PhosphoSite]; Ser13663 [PhosphoSite]
TUBA1A: Ser165 [PhosphoSite]
TUBA1C: Ser158 [PhosphoSite]; Ser165 [PhosphoSite]
TWIST1: Ser144 [PhosphoSite, REACH, SIGNOR, Sparser; PMID 33626096, 33808323, 30733340]
TXN: Thr100 [PhosphoSite, phosphoELM]
UGT1A3: Ser43 [PhosphoSite, SIGNOR; PMID 26094731]
ULK1: Ser423 [REACH, SIGNOR, Sparser; PMID 30154410, 35931119]
UNC5A: Ser352 [SIGNOR; PMID 16554470]; Ser532 [SIGNOR; PMID 16554470]
VASP: Ser157 [HPRD, PhosphoSite, Sparser, phosphoELM; PMID 14706852]
VCL: Ser1033 [KEA; PMID 11741957]; Ser1045 [KEA; PMID 11741957]; Ser1101 [HPRD, KEA, SIGNOR, phosphoELM; PMID 11741957]; Ser1113 [HPRD, KEA, SIGNOR, phosphoELM; PMID 11741957]
VDR: Ser51 [PhosphoSite]; Ser101 [PhosphoSite]
VIM: Ser5 [HPRD, PhosphoSite, phosphoELM]; Ser7 [HPRD, KEA, PhosphoSite, SIGNOR, phosphoELM; PMID 18212344, 18669648, 19664995, 20068231, 2500966, 19144319]; Ser8 [PhosphoSite]; Ser9 [HPRD, KEA, PhosphoSite, SIGNOR; PMID 19664995, 20068231, 2500966]; Ser10 [HPRD, KEA, PhosphoSite, SIGNOR; PMID 20068231, 2500966]; Ser22 [SIGNOR; PMID 2500966]; Ser25 [HPRD, KEA, PhosphoSite, phosphoELM; PMID 17287340, 18669648, 19691289, 20068231, 2500966]; Ser26 [HPRD, KEA, PhosphoSite, SIGNOR, phosphoELM; PMID 11895474, 17287340, 20068231, 2500966]; Ser27 [SIGNOR; PMID 2500966]; Ser34 [HPRD, KEA, PhosphoSite, SIGNOR, phosphoELM; PMID 18212344, 18669648, 20068231, 2500966]; Ser39 [HPRD, KEA, PhosphoSite, SIGNOR, phosphoELM; PMID 11895474, 17287340, 18669648, 18767875, 19007248, 19691289, 20058876, 20068231, 2500966, 12761892]; Ser42 [HPRD, KEA, PhosphoSite, SIGNOR, phosphoELM; PMID 18669648, 19007248, 19415658, 19691289, 20068231, 2500966]; Ser51 [SIGNOR; PMID 2500966]; Ser66 [SIGNOR; PMID 2500966]
VPS72: Ser132 [phosphoELM]
VTN: Ser381 [HPRD, KEA, PhosphoSite, SIGNOR; PMID 9030777]; Ser386 [PhosphoSite]; Ser393 [PhosphoSite]; Ser397 [HPRD, PhosphoSite, phosphoELM]
XK: Ser63 [HPRD, phosphoELM]

Enzyme: PRKCA (part 2 of 2)
Protein name: Protein kinase C alpha type